Automatic matches of the figure's words to Homo sapiens gene names (unchecked): AKT2, AKT3, AKT1

Caption: Baicalein inactivated the AKT/mTOR pathway to inhibit the carcinogenesis of CC by upregulating circHIAT1 to sponge miR-19a-3p.
Paper: Baicalein Represses Cervical Cancer Cell Growth, Cell Cycle Progression and Promotes Apoptosis via Blocking AKT/mTOR Pathway by the Regulation of circHIAT1/miR-19a-3p Axis. Jiaojiao Hu, et al. Onco Targets Ther. 2021;14:905-916. PMC7881781, F8
Pathway figure: Baicalein inactivated the AKT/mTOR pathway to inhibit the carcinogenesis of CC by upregulating circHIAT1 to sponge miR-19a-3p
